Organism: Escherichia coli K-12 MG1655
EC: 3.6.1.-, 3.6.1.22
Location: Cytoplasmic
General function: Involved in hydrolase activity
Specific function: NAD(+) + H(2)O = AMP + NMN

## Reactions
NAD + Water => Adenosine monophosphate + NMN (PMID 22102590)
dATP + DNA <=> Pyrophosphate

## Pathways
Nicotinate and nicotinamide metabolism (ec00760)

## Metabolites
Adenosine monophosphate; Hydrogen ion; NAD; NADH; Nicotinamide ribotide; Nicotinic acid adenine dinucleotide; NMN; NMNH; Water

## Gene Ontology
Function: binding; catalytic activity; cation binding; hydrolase activity; ion binding; metal ion binding

## References
PMID 8265357, PMID 9278503, PMID 7829480, PMID 16738553, PMID 16397293

Protein: NADH pyrophosphatase (nudC, b3996, UniProt P32664)